Involvement of SAB in enhancing proliferation and attenuating oxidative stress and apoptosis through activation of the JAK2/STAT3 signaling pathway
Salvianolic Acid B Protects Intervertebral Discs from Oxidative Stress-Induced Degeneration via Activation of the JAK2/STAT3 Signaling Pathway. Shouqian Dai, et al. Oxid Med Cell Longev. 2021;2021:6672978. PMC7896869, F7

Model of involvement of SAB in enhancing proliferation and attenuating oxidative stress and apoptosis through activation of the JAK2/STAT3 signaling pathway. SAB: salvianolic acid B; ROS: reactive oxygen species; JAK2: Janus kinase 2; STAT3: signal transducer and activator of transcription 3; GSH: glutathione; SOD2: superoxide dismutase.

Candidate Homo sapiens genes, from OCR of the figure and alias matching: JAK2, STAT3, BAX
